A glycan

[Properties]
- Mass: 356.3
- Composition: (Glc)1 (Glc4Me)1

Name of this glycan: (Glc)1 (Glc4Me)1
KEGG glycan G09513

[Cross-references]
- CCSD
- GlyTouCan: G69550XF
- JCGGDB: JCGG-STR014772
